MNXR194383: reaction in the MetaNetX namespace

Reaction: berkeleydione (MNXM103048) + CO2 (MNXM13) + succinate (MNXM25) + H2O (WATER) = berkeleyone B (MNXM103050) + 2-oxoglutarate (MNXM1368744) + O2 (MNXM735438)
Mass and charge balanced.

The same reaction in each source database:
- Rhea 65188: berkeleyone B + 2-oxoglutarate + O2 = berkeleydione + succinate + CO2 + H2O
